Organism: Stenotrophomonas maltophilia (strain K279a)

Member: GTP 3',8-cyclase, gene moaA (Smlt2782), UniProt B2FUM0, EC 4.1.99.22
  GTP + AH2 + S-adenosyl-L-methionine = (8S)-3',8-cyclo-7,8-dihydroguanosine 5'-triphosphate + 5'-deoxyadenosine + L-methionine + A + H(+) [RHEA:49576]
  Cofactors: [4Fe-4S] cluster
  Evidence for the pathway: by sequence model

Pathway: molybdopterin biosynthesis (cofactor biosynthesis) in Stenotrophomonas maltophilia (strain K279a).
